Pathway figure: Schematic diagram depicting how SEP‐mediated induction of autophagy leads to activation of apoptosis in AML
Paper: Strongylocentrotus nudos Egg Polysaccharide induces autophagy and apoptosis in leukaemia cells by regulating mitochondrial function. Chong Wang, et al. J Cell Mol Med. 2021 Jan;25(1):272-283. PMC7810953, F6

Caption: Schematic diagram depicting how SEP‐mediated induction of autophagy leads to activation of apoptosis in AML. Treatment with SEP leads to mitochondrial dysfunction resulting in the activation of caspase‐3 and caspase‐9 as well as the release of CytoC, which triggers apoptosis in leukaemia cells. SEP also induces cell apoptosis by enhancing phosphorylation of NF‐κB and activating NF‐κB signalling pathway. SEP may elevate autophagy‐related protein LC3‐II, ATG7 and BECN1, stimulating autophagy in leukaemia cells and eventually promoting apoptosis
